Kinetic measurements of one enzymatic reaction
Homo sapiens: 3-hydroxyisobutyrate dehydrogenase (EC 1.1.1.31), HIBADH (P31937). Source: Clinical, biochemical, and molecular findings in three patients with 3-hydroxyisobutyric aciduria (PMID 16466957).
  - forward direction; tissue fibroblast; recombinant; pH 9.5; concentration(unknown compound) 0.0009 mg/ml, concentration(3-Hydroxy-2-methylpropanoate) 0 to 0.0025 M, Km(3-Hydroxy-2-methylpropanoate) 0.00012 M, concentration(NAD+) 0.001 M
  - forward direction; tissue fibroblast; recombinant; pH 9.5; concentration(unknown compound) 0.0009 mg/ml, concentration(NAD+) 0 to 0.001 M, Km(NAD+) 0.0005 M, concentration(3-Hydroxy-2-methylpropanoate) 0.0025 M

Reaction: NAD+ + 3-Hydroxy-2-methylpropanoate <-> NADH + H+ + 2-Methyl-3-oxopropanoate (SABIO-RK)